a murein lipoprotein (cpd48991) in ModelSEED biochemistry

formula C8H16N3O3R2, charge 1; SMILES *[NH2+][C@@H](*)C(=O)N[C@@H](CCCC[NH3+])C(=O)[O-]

MetaCyc a-murein-lipoprotein

Formed in:
- H2O + peptidoglycan tripeptide-Lpp crosslink <=> a peptidoglycan internal segment with (L-alanyl-gamma-D-glutamyl-meso-2,6-diaminopimelate) tripeptide + a murein lipoprotein (rxn57426)
Consumed in:
- CPD-17931 [inside] + a murein lipoprotein [outside] <=> D-Alanine [inside] + peptidoglycan tripeptide-Lpp crosslink [inside] (rxn57338)